Increase of intracellular copper leading to cuproptosis via interference with energy metabolism
Adverse outcome pathway 590, AOP-Wiki. Short name: Increase of intracellular copper leading to cuproptosis

Events in order:
1. Molecular initiating event: Intracellular copper, increased [cellular level]
2. Key event: Oligomerisation of dihydrolipoamide acetyltransferase (DLAT), increased [molecular level]
3. Key event: Iron-sulfur cluster assembly, impaired [molecular level]
4. Key event: Proteostasis, impaired [cellular level]
5. Key event: Tricarboxylic acid (TCA) cycle, disrupted [molecular level]
6. Key event: Mitochondrial electron transport chain, disrupted [cellular level]
7. Key event: Mitochondrial ATP production, decreased [cellular level]
8. Adverse outcome: Cuproptosis, increased [cellular level]

Causal links:
- Intracellular copper, increased -> Oligomerisation of dihydrolipoamide acetyltransferase (DLAT), increased (adjacent, evidence high, quantitative understanding moderate)
- Intracellular copper, increased -> Iron-sulfur cluster assembly, impaired (adjacent, evidence moderate)
- Oligomerisation of dihydrolipoamide acetyltransferase (DLAT), increased -> Proteostasis, impaired (adjacent)
- Iron-sulfur cluster assembly, impaired -> Proteostasis, impaired (adjacent)
- Oligomerisation of dihydrolipoamide acetyltransferase (DLAT), increased -> Tricarboxylic acid (TCA) cycle, disrupted (adjacent, evidence high)
- Iron-sulfur cluster assembly, impaired -> Tricarboxylic acid (TCA) cycle, disrupted (adjacent)
- Iron-sulfur cluster assembly, impaired -> Mitochondrial electron transport chain, disrupted (adjacent, evidence high)
- Proteostasis, impaired -> Cuproptosis, increased (adjacent)
- Tricarboxylic acid (TCA) cycle, disrupted -> Mitochondrial ATP production, decreased (adjacent, evidence high, quantitative understanding high)
- Tricarboxylic acid (TCA) cycle, disrupted -> Mitochondrial electron transport chain, disrupted (adjacent, evidence high)
- Mitochondrial electron transport chain, disrupted -> Mitochondrial ATP production, decreased (adjacent, evidence high, quantitative understanding high)
- Mitochondrial ATP production, decreased -> Cuproptosis, increased (adjacent, evidence moderate)

Prototypical stressors: CuO nanoparticles; Elesclomol; Wilson's disease

Taxa (evidence): human, mouse, rat
Sex: Unspecific

Known modulating factors:
Modulating Factor (MF) | Influence or Outcome | KER(s) involved
| |